Mechanism diagram of the KEGG pathway
Landscape of transcription and expression regulated by DNA methylation related to age of donor and cell passage in adipose-derived mesenchymal stem cells. Guan-Ming Lu, et al. Aging (Albany NY). 2020 Nov 15;12(21):21186-21201. PMC7695361, F7

Mechanism diagram of the KEGG pathway. (A) Wnt signaling pathway. (B) NF-kappa B signaling pathway. (C) Cell cycle pathway.

Automatic matches of the figure's words to Homo sapiens gene names (unchecked): BAMBI, LRP6, LRP5, CCND2, SAMD3, XIAP, RELA, GADD45B, TRAF1, NGF, IL1B, MT-CO2, VCAM1, RBL1, E2F4, SMAD4, SMAD3, CDK6, CDK4, HDAC1, E2F1
